CMP-3-deoxy-D-manno-octulosonate biosynthesis in Legionella pneumophila (strain Corby)

Class: Nucleotide-sugar biosynthesis

Sub-pathway: CMP-3-deoxy-D-manno-octulosonate from 3-deoxy-D-manno-octulosonate and CTP
Step 1 of 1: 3-deoxy-manno-octulosonate cytidylyltransferase, gene kdsB (LPC_1373), UniProt A5ID77, EC 2.7.7.38
  3-deoxy-alpha-D-manno-oct-2-ulosonate + CTP = CMP-3-deoxy-beta-D-manno-octulosonate + diphosphate [RHEA:23448]
  Location: Cytoplasm
  Function: Activates KDO (a required 8-carbon sugar) for incorporation into bacterial lipopolysaccharide in Gram-negative bacteria.
  Evidence for the pathway: by sequence model
